MNXR191967: RXN-11055.c

Reaction: 3-hydroxy-3-methyl-2-oxopentanoic acid (MNXM1105130) = H(+) (MNXM1) + (S)-2-ethyl-2-hydroxy-3-oxobutanoate (MNXM726902)
Mass and charge balanced.
Compounds:
- 3-hydroxy-3-methyl-2-oxopentanoic acid (MNXM1105130; chebi:28710), C6H10O4, charge 0, SMILES CCC(C)(O)C(=O)C(=O)O
- H(+) (MNXM1; mnx:PROTON), H, charge 1, SMILES [H+]
- (S)-2-ethyl-2-hydroxy-3-oxobutanoate (MNXM726902; chebi:49256), C6H9O4, charge -1, SMILES CC[C@](O)(C(C)=O)C(=O)[O-]
EC numbers: 5.4.99.3 (2-acetolactate mutase)

The same reaction in each source database:
- ModelSEED rxn21356 (RXN-11055.c): 2-Aceto-2-hydroxybutanoate = 3-Hydroxy-3-methyl-2-oxopentanoate
